Ortholog: phenylalanine/tyrosine ammonia-lyase
KEGG ortholog K13064
Symbol: PTAL
EC: 4.3.1.25

Reactions catalysed
- L-Phenylalanine <=> trans-Cinnamate + Ammonia (R00697)
- L-Tyrosine <=> 4-Coumarate + Ammonia (R00737)

Pathways
- Phenylalanine metabolism (map00360)
- Phenylpropanoid biosynthesis (map00940)
- Metabolic pathways (map01100)
- Biosynthesis of secondary metabolites (map01110)

Modules
- Monolignol biosynthesis, phenylalanine/tyrosine => monolignol (M00039)

Functional classification
- Enzymes > 4. Lyases > 4.3  Carbon-nitrogen lyases > 4.3.1  Ammonia-lyases > 4.3.1.25  phenylalanine/tyrosine ammonia-lyase

Genes in model organisms
- Oryza sativa japonica (Japanese rice): OsJ_07592

References
- Rosler J et al. Maize phenylalanine ammonia-lyase has tyrosine ammonia-lyase activity. Plant Physiol 113:175-9 (1997) PMID:9008393
